Organism: Homo sapiens
Source: HumanCyc (gene list; steps from MetaCyc)

Steps:
1. ADP + a reduced thioredoxin => dADP + an oxidized thioredoxin + H2O (EC 1.17.4.1)
   enzyme: ADP reductase, encoded by RRM1 + RRM2; cofactors: binuclear non-heme iron cluster; located in cytosol
2. dADP + ATP => ADP + dATP (EC 2.7.4.6)
   enzyme: Nucleoside diphosphate kinase homolog 5, encoded by NME5
   enzyme: Nucleoside diphosphate kinase 6, encoded by NME6
   enzyme: nucleoside diphosphate kinase, encoded by NME4; located in mitochondrion; evidence: experimental, PMID 9098850. Note: Nucleotide diphosphate (NDP) kinases are ubiquitious hexameric enzymes that catalyze the exchange of γ phosphates between nucleoside di and triphosphates. They all have a conserved histidine residue that is transiently phosphorylated during the catalytic reaction [PMID 9099850]. These enzymes play a vital role in maintaining a balance in cellular nucleoside phosphates. NDP kinases are localized to different cellular compartments. This novel enzyme was discovered by screening a human gastric cDNA library. It was found to localize to the mitochondria where it is associated with the mitochondrial membrane [PMID 10799505]. It may play a role in maintaining nucleoside phosphates for proper mitchondrial function.
   enzyme: Nucleoside diphosphate kinase 7, encoded by NME7
   enzyme: Putative nucleoside diphosphate kinase, encoded by O60361
   enzyme: dADP kinase, encoded by NME1 + NME2; evidence: experimental, PMID 9924799. Note: The eukaryotic nucleoside diphosphate kinase is a hexamer composed of any combination of nucleoside diphosphate kinase A and nucleoside diphosphate kinase B subunits (most prokaryotes have a tetrameric enzyme). The subunits are encoded by the HS00300 and HS04463 genes, respectively, both of which are located on chromosome 17 [PMID 1988104, 8406509, 7685630, 8270257]. The enzyme is expressed ubiquitously [PMID 11998956]. The enzyme is multifunctional, and catalyzes the following biochemical reactions [PMID 12009894]: (1) Phosphotransferring activity from mainly ATP to cognate NDPs generating nucleoside triphosphates (NTPs). (2) Autophosphorylation activity from ATP and GTP. (3) Protein kinase (phosphotransferring) activity phosphorylating proteins such as myelin basic protein. Both subunits have been cloned, expressed in E. coli, and purified to homogeneity [PMID 9488696]. nucleoside diphosphate kinase A has been crystallized [PMID 11835509]. While NDP kinase can function to provide NTPs as a housekeeping enzyme, it also has some other functions. NDK-A and -B were shown to be identical to the tumor suppressor proteins nm23-H1 and nm23-H2, respectively. The proteins have been demonstrated to be powerful metastasis suppressors [PMID 2509941, 7916650, 9513729, 11776896, 11319942, 11918081]. In addition, the proteins may play a role in signal transduction [PMID 12848342, 12848341]. The enzyme has been found as a key molecule in breast tumor angiogenesis [PMID 18851697]. Mutations in the genes were linked to several types of tumors [PMID 2015608, 11960382, 12452062, 12174914, 12405283, 12137595].
   enzyme: Nucleoside diphosphate kinase 3, encoded by NME3

Genes (11): RRM1, RRM2, NME5, NME6, NME4, NME7, O60361, NME1, NME2, NME3, RRM2B

Pathway name: adenosine deoxyribonucleotides de novo biosynthesis I

Identifier: PWY-7227
Pathway class: Adenosine Deoxyribonucleotide De Novo Biosynthesis
Part of: superpathway of purine nucleotide salvage; superpathway of adenosine nucleotides de novo biosynthesis I; superpathway of purine nucleotides de novo biosynthesis I
Linked pathways: ADP -> adenosine ribonucleotides de novo biosynthesis
Expected taxonomic range: Eukaryota; Archaea; Bacteria
